MNXR155189: Transport (ATP-Dependent) into Extracellular Space

Reaction: H(+) (MNXM1) [side 1] + ADP (MNXM40333) [side 1] + (18R)-hydroxy-(5Z,8Z,11Z,14Z,16E)-eicosapentaenoate (MNXM730433) [side 2] + phosphate (MNXM9) [side 1] = ATP (MNXM3) [side 1] + (18R)-hydroxy-(5Z,8Z,11Z,14Z,16E)-eicosapentaenoate (MNXM730433) [side 1] + H2O (WATER) [side 1]
Mass and charge balanced. Transport between compartments.
Compounds:
- H(+) (MNXM1; mnx:PROTON), H, charge 1, SMILES [H+]
- ADP (MNXM40333; chebi:456216), C10H12N5O10P2, charge -3, SMILES NC1=NC=NC2=C1N=CN2[C@@H]1O[C@H](COP(=O)([O-])OP(=O)([O-])[O-])[C@@H](O)[C@H]1O
- (18R)-hydroxy-(5Z,8Z,11Z,14Z,16E)-eicosapentaenoate (MNXM730433; chebi:90818), C20H29O3, charge -1, SMILES CC[C@@H](O)/C=C/C=C\C/C=C\C/C=C\C/C=C\CCCC(=O)[O-]
- phosphate (MNXM9; chebi:43474), HO4P, charge -2, SMILES [H]OP(=O)([O-])[O-]
- ATP (MNXM3; chebi:30616), C10H12N5O13P3, charge -4, SMILES NC1=NC=NC2=C1N=CN2[C@@H]1O[C@H](COP(=O)([O-])OP(=O)([O-])OP(=O)([O-])[O-])[C@@H](O)[C@H]1O
- H2O (WATER; mnx:WATER), H2O, charge 0, SMILES [H]O[H]

The same reaction in each source database:
- BiGG CE7090te (Transport (ATP-Dependent) into Extracellular Space): ADP C10H12N5O10P2 [cytosol] + H+ [cytosol] + Phosphate [cytosol] + 18R-HEPE [extracellular] = ATP C10H12N5O13P3 [cytosol] + H2O H2O [cytosol] + 18R-HEPE [cytosol]
- VMH CE7090te: Water [cytosol] + ATP [cytosol] + 18R-HEPE [cytosol] => h [cytosol] + ADP [cytosol] + hydrogenphosphate [cytosol] + 18R-HEPE [extracellular]
